AAD-2004
Mus musculus, Comparative Toxicogenomics Database, MeSH C575912

Interactions in context:
- AAD-2004 inhibits the reaction [Lipopolysaccharides results in increased activity of PTGES protein] (PMID 22537108)

Effects on cell and tissue processes:
- AAD-2004 inhibits the reaction [SOD1 gene mutant form results in increased autophagosome assembly], in Spinal Cord (PMID 22537108)
- AAD-2004 inhibits the reaction [SOD1 gene mutant form results in increased microglial cell activation], in Spinal Cord, Microglia (PMID 22537108)
- AAD-2004 inhibits the reaction [[SOD1 gene mutant form results in increased prostaglandin biosynthetic process] which results in increased abundance of Dinoprostone], in Spinal Cord (PMID 22537108)
- AAD-2004 inhibits the reaction [SOD1 gene mutant form results in decreased psychomotor behavior], in Spinal Cord (PMID 22537108)
- AAD-2004 inhibits the reaction [[SOD1 gene mutant form results in increased superoxide metabolic process] which results in increased abundance of Free Radicals], in Spinal Cord (PMID 22537108)
